Curated chemical-gene interactions, Comparative Toxicogenomics Database (part 6 of 28)
Organism: Homo sapiens

- [the compound Chloride results in increased abundance of the compound] which results in decreased expression of COL6A2 mRNA (PMID 29741670)
- [the compound Chloride results in increased abundance of the compound] which results in decreased expression of COL6A3 mRNA (PMID 29741670)
- [the compound Chloride results in increased abundance of the compound] which results in increased expression of COL6A3 mRNA (PMID 35301059)
- [the compound analog co-treated with Selenium analog co-treated with zinc sulfide analog] results in decreased expression of COLEC12 mRNA (PMID 21481475)
- [the compound Chloride results in increased abundance of the compound] which results in increased expression of COMMD1 mRNA (PMID 35301059)
- [the compound Chloride results in increased abundance of the compound] which results in increased expression of COMMD3-BMI1 mRNA (PMID 35301059)
- Fulvestrant inhibits the reaction [the compound results in decreased expression of COMT mRNA] (PMID 31646340)
- [the compound Chloride results in increased abundance of the compound] which results in increased expression of COP1 mRNA (PMID 35301059)
- [the compound Chloride results in increased abundance of the compound] which results in increased expression of COPB1 protein (PMID 33040242)
- 2-bromopalmitate inhibits the reaction [[the compound Chloride results in increased abundance of the compound] which results in increased palmitoylation of COPS3 protein] (PMID 38195004)
- [the compound Chloride results in increased abundance of the compound] which results in decreased expression of COPS3 mRNA (PMID 35301059)
- [the compound Chloride results in increased abundance of the compound] which results in increased palmitoylation of COPS3 protein (PMID 38195004)
- [the compound Chloride results in increased abundance of the compound] which results in increased expression of COPS6 mRNA (PMID 35301059)
- Acetylcysteine promotes the reaction [[the compound Chloride results in increased abundance of the compound] which results in decreased expression of COQ10B protein] (PMID 35413622)
- [the compound Chloride results in increased abundance of the compound] which results in decreased expression of COQ10B protein (PMID 35413622)
- myxothiazol promotes the reaction [[the compound Chloride results in increased abundance of the compound] which results in decreased expression of COQ10B protein] (PMID 35413622)
- [the compound Chloride results in increased abundance of the compound] which results in increased expression of COQ3 mRNA (PMID 35301059)
- [the compound Chloride results in increased abundance of the compound] which results in decreased expression of CORO1A protein (PMID 33040242)
- [the compound Chloride results in increased abundance of the compound] which results in increased expression of COTL1 protein (PMID 33040242)
- [the compound Chloride results in increased abundance of the compound] which results in increased expression of COX2 mRNA (PMID 29741670, 35413622)
- [the compound Chloride results in increased abundance of the compound] which results in increased expression of COX3 mRNA (PMID 35413622)
- [the compound Chloride results in increased abundance of the compound] which results in decreased expression of COX4 protein (PMID 32142837, 34481905)
- HMGA2 protein affects the reaction [[the compound Chloride results in increased abundance of the compound] which results in decreased expression of COX4 protein] (PMID 34481905)
- [the compound Chloride results in increased abundance of the compound] which results in increased expression of COX4I1 mRNA (PMID 35301059)
- [the compound Chloride results in increased abundance of the compound] which results in increased expression of COX5B mRNA (PMID 35301059)
- [the compound Chloride results in increased abundance of the compound] which results in increased expression of COX6A1 mRNA (PMID 35301059)
- [the compound Chloride results in increased abundance of the compound] which results in increased expression of COX7B mRNA (PMID 35301059)
- [the compound Chloride results in increased abundance of the compound] which results in increased expression of COXFA4 mRNA (PMID 35301059)
- CP protein binds to the compound (PMID 23896426)
- [the compound Chloride results in increased abundance of the compound] which results in increased expression of CPE mRNA (PMID 35301059)
- [the compound Chloride results in increased abundance of the compound] which results in decreased expression of CPEB3 mRNA (PMID 35301059)
- Selenium inhibits the reaction [the compound results in decreased expression of CPEB3 mRNA] (PMID 34773240)
- [the compound Chloride results in increased abundance of the compound] which results in decreased expression of CPLANE1 mRNA (PMID 35301059)
- [the compound Chloride results in increased abundance of the compound] which results in increased expression of CPLX1 mRNA (PMID 35301059)
- [the compound Chloride results in increased abundance of the compound] which results in increased expression of CPLX2 mRNA (PMID 35301059)
- [the compound Chloride results in increased abundance of the compound] which results in decreased expression of CPNE2 mRNA (PMID 35301059)
- [the compound Chloride results in increased abundance of the compound] which results in decreased expression of CPNE4 mRNA (PMID 35301059)
- [the compound Chloride results in increased abundance of the compound] which results in decreased expression of CPNE8 mRNA (PMID 35301059)
- [the compound Chloride results in increased abundance of the compound] which results in increased expression of CPSF3 mRNA (PMID 35301059)
- [the compound Chloride results in increased abundance of the compound] which results in increased expression of CPSF4 mRNA (PMID 35301059)
- [the compound Chloride results in increased abundance of the compound] which results in decreased expression of CPSF7 mRNA (PMID 35301059)
- [the compound Chloride results in increased abundance of the compound] which results in decreased expression of CPXCR1 mRNA (PMID 35301059)
- [the compound Chloride results in increased abundance of the compound] which results in decreased expression of CRABP1 mRNA (PMID 35301059)
- the compound inhibits the reaction [Fulvestrant results in increased expression of CRB2 mRNA] (PMID 31646340)
- [the compound Chloride results in increased abundance of the compound] which results in decreased expression of CREB3L1 mRNA (PMID 35301059)
- [the compound Chloride results in increased abundance of the compound] which results in decreased expression of CREB3L2 mRNA (PMID 35301059)
- [the compound Chloride results in increased abundance of the compound] which results in decreased expression of CREBBP mRNA (PMID 35301059)
- 2-bromopalmitate inhibits the reaction [[the compound Chloride results in increased abundance of the compound] which results in increased palmitoylation of CREBRF protein] (PMID 38195004)
- [the compound Chloride results in increased abundance of the compound] which results in increased palmitoylation of CREBRF protein (PMID 38195004)
- [the compound Chloride results in increased abundance of the compound] which results in increased expression of CRELD1 mRNA (PMID 35301059)
- [the compound Chloride results in increased abundance of the compound] which results in increased expression of CRELD2 mRNA (PMID 35301059)
- [the compound Chloride results in increased abundance of the compound] which results in decreased expression of CRISP2 mRNA (PMID 35301059)
- [the compound Chloride results in increased abundance of the compound] which results in increased expression of CRK mRNA (PMID 35301059)
- [the compound Chloride results in increased abundance of the compound] which results in increased expression of CRLF1 mRNA (PMID 31738976)
- [the compound Chloride results in increased abundance of the compound] which results in increased expression of CRLS1 mRNA (PMID 35301059)
- [the compound Chloride results in increased abundance of the compound] which results in decreased expression of CRTC2 mRNA (PMID 35301059)
- [the compound Chloride results in increased abundance of the compound] which results in decreased expression of CRTC3 mRNA (PMID 35301059)
- [the compound Chloride results in increased abundance of the compound] which results in increased expression of CRYAB mRNA (PMID 31738976)
- [the compound Chloride results in increased abundance of the compound] which results in increased expression of CRYBG3 mRNA (PMID 35301059)
- [the compound Chloride results in increased abundance of the compound] which results in increased expression of CRYL1 mRNA (PMID 35301059)
- [the compound Chloride results in increased abundance of the compound] which results in increased expression of CSAD mRNA (PMID 35301059)
- [the compound Chloride results in increased abundance of the compound] which results in increased expression of CSAG1 mRNA (PMID 35301059)
- [the compound Chloride results in increased abundance of the compound] which results in increased expression of CSE1L mRNA (PMID 35301059)
- [the compound Chloride results in increased abundance of the compound] which results in decreased expression of CSF1 mRNA (PMID 35301059)
- the compound results in increased expression of and results in increased secretion of CSF2 protein (PMID 18082304)
- 2-bromopalmitate inhibits the reaction [[the compound Chloride results in increased abundance of the compound] which results in increased palmitoylation of CSNK1G3 protein] (PMID 38195004)
- [the compound Chloride results in increased abundance of the compound] which results in increased palmitoylation of CSNK1G3 protein (PMID 38195004)
- 2-bromopalmitate inhibits the reaction [[the compound Chloride results in increased abundance of the compound] which results in increased palmitoylation of CSPG4 protein] (PMID 38195004)
- [the compound Chloride results in increased abundance of the compound] which results in increased palmitoylation of CSPG4 protein (PMID 38195004)
- [the compound Chloride results in increased abundance of the compound] which results in decreased expression of CT83 mRNA (PMID 35301059)
- [the compound Chloride results in increased abundance of the compound] which results in increased expression of CTBP1 mRNA (PMID 35301059)
- 2-bromopalmitate inhibits the reaction [[the compound Chloride results in increased abundance of the compound] which results in increased palmitoylation of CTDSP1 protein] (PMID 38195004)
- [the compound Chloride results in increased abundance of the compound] which results in increased palmitoylation of CTDSP1 protein (PMID 38195004)
- 2-bromopalmitate inhibits the reaction [[the compound Chloride results in increased abundance of the compound] which results in increased palmitoylation of CTDSP2 protein] (PMID 38195004)
- [the compound Chloride results in increased abundance of the compound] which results in increased palmitoylation of CTDSP2 protein (PMID 38195004)
- [the compound Chloride results in increased abundance of the compound] which results in increased expression of CTNNA1 mRNA (PMID 35301059)
- 2-bromopalmitate inhibits the reaction [[the compound Chloride results in increased abundance of the compound] which results in increased palmitoylation of CTNNA2 protein] (PMID 38195004)
- [the compound Chloride results in increased abundance of the compound] which results in increased palmitoylation of CTNNA2 protein (PMID 38195004)
- 2-(4-morpholinyl)-8-phenyl-4H-1-benzopyran-4-one inhibits the reaction [the compound results in increased expression of and results in increased activity of CTNNB1 protein] (PMID 22884995)
- [the compound affects the localization of CTNNB1 protein] promotes the reaction [CTNNB1 protein binds to TCF4 protein] (PMID 24798214)
- [the compound Chloride results in increased abundance of the compound] which results in decreased expression of CTNNB1 protein (PMID 32522577)
- the compound results in increased expression of and results in increased activity of CTNNB1 protein (PMID 22884995)
- FH535 inhibits the reaction [the compound results in increased expression of and results in increased activity of CTNNB1 protein] (PMID 22884995)
- SB 216763 promotes the reaction [the compound results in increased expression of and results in increased activity of CTNNB1 protein] (PMID 22884995)
- 2-bromopalmitate inhibits the reaction [[the compound Chloride results in increased abundance of the compound] which results in increased palmitoylation of CTSB protein] (PMID 38195004)
- Acetylcysteine inhibits the reaction [[the compound Chloride results in increased abundance of the compound] which results in increased expression of CTSB mRNA] (PMID 31319114)
- [the compound Chloride results in increased abundance of the compound] which results in increased expression of CTSB mRNA (PMID 31319114)
- [the compound Chloride results in increased abundance of the compound] which results in increased palmitoylation of CTSB protein (PMID 38195004)
- NUPR1 protein affects the reaction [[the compound Chloride results in increased abundance of the compound] which results in increased expression of CTSB mRNA] (PMID 31319114)
- [the compound Chloride results in increased abundance of the compound] which results in decreased expression of CTSD mRNA (PMID 35301059)
- 2-bromopalmitate inhibits the reaction [[the compound Chloride results in increased abundance of the compound] which results in increased palmitoylation of CTSL protein] (PMID 38195004)
- [the compound Chloride results in increased abundance of the compound] which results in increased palmitoylation of CTSL protein (PMID 38195004)
- the compound inhibits the reaction [Fulvestrant results in increased expression of CTSO mRNA] (PMID 31646340)
- Fulvestrant inhibits the reaction [the compound results in increased expression of CTSO mRNA] (PMID 31646340)
- [the compound Chloride results in increased abundance of the compound] which results in decreased expression of CTTNBP2NL mRNA (PMID 35301059)
- [the compound Chloride results in increased abundance of the compound] which results in decreased expression of CTXN1 mRNA (PMID 35301059)
- [the compound Chloride results in increased abundance of the compound] which results in increased expression of CUTA mRNA (PMID 35301059)
- [the compound Chloride results in increased abundance of the compound] which results in increased expression of CWF19L1 mRNA (PMID 35301059)
- the compound inhibits the reaction [Lipopolysaccharides results in increased expression of CXCL10 mRNA] (PMID 27496894)
- the compound inhibits the reaction [Lipopolysaccharides results in increased expression of CXCL11 mRNA] (PMID 27496894)
- the compound promotes the reaction [ESR1 protein binds to CXCL12 promoter] (PMID 24015267)
- the compound promotes the reaction [[ESR1 protein binds to JUN protein binds to FOS protein] which binds to CXCL12 promoter] (PMID 24015267)
- the compound promotes the reaction [[ESR1 protein binds to JUN protein] which binds to CXCL12 promoter] (PMID 24015267)
- the compound promotes the reaction [FOS protein binds to CXCL12 promoter] (PMID 24015267)
- the compound promotes the reaction [JUN protein binds to CXCL12 promoter] (PMID 24015267)
- the compound results in increased expression of and results in increased secretion of CXCL12 protein (PMID 24015267)
- ESR1 protein affects the reaction [the compound results in increased expression of CXCL12 mRNA] (PMID 24015267)
- ESR1 protein affects the reaction [the compound results in increased expression of CXCL12 protein] (PMID 24015267)
- 4-(2-phenyl-5,7-bis(trifluoromethyl)pyrazolo(1,5-a)pyrimidin-3-yl)phenol inhibits the reaction [[the compound Chloride results in increased abundance of the compound] which results in increased expression of CXCL8 mRNA] (PMID 30478740)
- Acetylcysteine inhibits the reaction [the compound results in increased expression of CXCL8 protein] (PMID 8123758)
- [Asian ginseng co-treated with U 0126] inhibits the reaction [[cadmium sulfate results in increased abundance of the compound] which results in increased expression of CXCL8 mRNA] (PMID 36090678)
- Asian ginseng inhibits the reaction [[cadmium sulfate results in increased abundance of the compound] which results in increased expression of CXCL8 mRNA] (PMID 36090678)
- the compound affects the reaction [Lipopolysaccharides results in increased expression of CXCL8 mRNA] (PMID 27496894)
- [the compound Chloride results in increased abundance of the compound] which results in increased expression of CXCL8 mRNA (PMID 29741670, 30478740)
- [cadmium sulfate results in increased abundance of the compound] which results in increased expression of CXCL8 mRNA (PMID 36090678)
- Edetic Acid inhibits the reaction [the compound results in increased expression of CXCL8 protein] (PMID 8123758)
- Levofloxacin inhibits the reaction [the compound results in increased secretion of CXCL8 protein] (PMID 39808652)
- Moxifloxacin inhibits the reaction [the compound results in increased secretion of CXCL8 protein] (PMID 39808652)
- SB 203580 inhibits the reaction [[the compound Chloride results in increased abundance of the compound] which results in increased expression of CXCL8 mRNA] (PMID 30478740)
- U 0126 inhibits the reaction [[cadmium sulfate results in increased abundance of the compound] which results in increased expression of CXCL8 mRNA] (PMID 36090678)
- the compound inhibits the reaction [Lipopolysaccharides results in increased expression of CXCL9 mRNA] (PMID 27496894)
- [the compound Chloride results in increased abundance of the compound] which results in increased expression of CXCR1 mRNA (PMID 36602393)
- [the compound analog co-treated with Selenium analog co-treated with zinc sulfide analog] results in increased expression of CXCR4 mRNA (PMID 21481475)
- [the compound Chloride results in increased abundance of the compound] which results in decreased expression of CXCR4 mRNA (PMID 35301059)
- 2-bromopalmitate inhibits the reaction [[the compound Chloride results in increased abundance of the compound] which results in increased palmitoylation of CYB5B protein] (PMID 38195004)
- [the compound Chloride results in increased abundance of the compound] which results in increased expression of CYB5B mRNA (PMID 35301059)
- [the compound Chloride results in increased abundance of the compound] which results in increased palmitoylation of CYB5B protein (PMID 38195004)
- [the compound Chloride results in increased abundance of the compound] which results in increased expression of CYB5R1 mRNA (PMID 35301059)
- [the compound Chloride results in increased abundance of the compound] which results in decreased expression of CYBRD1 mRNA (PMID 32645461)
- [the compound Chloride results in increased abundance of the compound] which results in increased expression of CYC1 mRNA (PMID 35301059)
- 2-bromopalmitate inhibits the reaction [[the compound Chloride results in increased abundance of the compound] which results in increased palmitoylation of CYCS protein] (PMID 38195004)
- [the compound Chloride results in increased abundance of the compound] which results in decreased expression of CYCS protein (PMID 35413622)
- [the compound Chloride results in increased abundance of the compound] which results in increased palmitoylation of CYCS protein (PMID 38195004)
- [sulforaphane co-treated with the compound] results in increased expression of CYCS mRNA (PMID 31035011)
- [the compound Chloride results in increased abundance of the compound] which results in increased expression of CYP19A1 mRNA (PMID 30478740)
- [the compound Chloride results in increased abundance of the compound] which results in increased expression of CYP19A1 protein (PMID 30478740)
- the compound inhibits the reaction [Fulvestrant results in increased expression of CYP19A1 mRNA] (PMID 31646340)
- [the compound Chloride results in increased abundance of the compound] which results in increased expression of CYP1A1 mRNA (PMID 29741670)
- [the compound Chloride results in increased abundance of the compound] which results in increased expression of CYP1B1 mRNA (PMID 29741670, 35301059)
- [the compound Chloride results in increased abundance of the compound] which results in increased expression of CYP20A1 mRNA (PMID 35301059)
- [the compound Chloride results in increased abundance of the compound] which results in decreased expression of CYP4F2 mRNA (PMID 35301059)
- [the compound Chloride results in increased abundance of the compound] which results in decreased expression of CYP4V2 mRNA (PMID 35301059)
- [the compound Chloride results in increased abundance of the compound] which results in increased expression of CYP51A1 mRNA (PMID 35301059)
- [the compound Chloride results in increased abundance of the compound] which results in decreased expression of CYP7A1 mRNA (PMID 35301059)
- 2-bromopalmitate inhibits the reaction [[the compound Chloride results in increased abundance of the compound] which results in increased palmitoylation of CYRIB protein] (PMID 38195004)
- [the compound Chloride results in increased abundance of the compound] which results in increased palmitoylation of CYRIB protein (PMID 38195004)
- [the compound Chloride results in increased abundance of the compound] which results in increased expression of CYS1 mRNA (PMID 35301059)
- 2-bromopalmitate inhibits the reaction [[the compound Chloride results in increased abundance of the compound] which results in increased palmitoylation of CYSTM1 protein] (PMID 38195004)
- [the compound Chloride results in increased abundance of the compound] which results in increased palmitoylation of CYSTM1 protein (PMID 38195004)
- [the compound Chloride results in increased abundance of the compound] which results in increased expression of CYTB mRNA (PMID 35413622)
- 2-bromopalmitate inhibits the reaction [[the compound Chloride results in increased abundance of the compound] which results in increased palmitoylation of DAD1 protein] (PMID 38195004)
- [the compound Chloride results in increased abundance of the compound] which results in increased palmitoylation of DAD1 protein (PMID 38195004)
- [the compound Chloride results in increased abundance of the compound] which results in decreased expression of DAG1 mRNA (PMID 35301059)
- 2-bromopalmitate inhibits the reaction [[the compound Chloride results in increased abundance of the compound] which results in increased palmitoylation of DAGLB protein] (PMID 38195004)
- [the compound Chloride results in increased abundance of the compound] which results in increased palmitoylation of DAGLB protein (PMID 38195004)
- [the compound Chloride results in increased abundance of the compound] which results in increased expression of DAPK3 mRNA (PMID 35301059)
- [the compound Chloride results in increased abundance of the compound] which results in increased expression of DBF4 mRNA (PMID 35301059)
- [the compound Chloride results in increased abundance of the compound] which results in decreased expression of DCAF5 mRNA (PMID 35301059)
- [the compound Chloride results in increased abundance of the compound] which results in increased expression of DCAF8 protein (PMID 33040242)
- [the compound Chloride results in increased abundance of the compound] which results in decreased expression of DCAKD mRNA (PMID 35301059)
- [the compound Chloride results in increased abundance of the compound] which results in decreased expression of DCBLD2 mRNA (PMID 35301059)
- DCD protein binds to the compound (PMID 23896426)
- [the compound Chloride results in increased abundance of the compound] which results in decreased expression of DCDC1 mRNA (PMID 35301059)
- [the compound Chloride results in increased abundance of the compound] which results in decreased expression of DCP1A mRNA (PMID 35301059)
- [the compound Chloride results in increased abundance of the compound] which results in decreased expression of DCP1B mRNA (PMID 35301059)
- [the compound Chloride results in increased abundance of the compound] which results in decreased expression of DCSTAMP mRNA (PMID 35301059)
- 2-bromopalmitate inhibits the reaction [[the compound Chloride results in increased abundance of the compound] which results in increased palmitoylation of DCTN2 protein] (PMID 38195004)
- [the compound Chloride results in increased abundance of the compound] which results in increased palmitoylation of DCTN2 protein (PMID 38195004)
- [the compound Chloride results in increased abundance of the compound] which results in increased expression of DCUN1D3 mRNA (PMID 35301059)
- [the compound Chloride results in increased abundance of the compound] which results in increased expression of DDB1 mRNA (PMID 35301059)
- [the compound Chloride results in increased abundance of the compound] which results in increased expression of DDHD2 mRNA (PMID 35301059)
- 7-methyl-5-(1-((3-(trifluoromethyl)phenyl)acetyl)-2,3-dihydro-1H-indol-5-yl)-7H-pyrrolo(2,3-d)pyrimidin-4-amine inhibits the reaction [[the compound Chloride results in increased abundance of the compound] which results in increased expression of DDIT3 protein] (PMID 37300854)
- Acetylcysteine inhibits the reaction [[the compound Chloride results in increased abundance of the compound] which results in increased expression of DDIT3 protein] (PMID 37300854)
- Acetylcysteine inhibits the reaction [the compound results in increased expression of DDIT3] (PMID 23339468)
- [the compound Chloride results in increased abundance of the compound] which results in increased expression of DDIT3 mRNA (PMID 31738976)
- [the compound Chloride results in increased abundance of the compound] which results in increased expression of DDIT3 protein (PMID 37300854)
- [the compound Chloride results in increased abundance of the compound] which results in increased expression of DDIT4L mRNA (PMID 35301059)
- 2-bromopalmitate inhibits the reaction [[the compound Chloride results in increased abundance of the compound] which results in increased palmitoylation of DDOST protein] (PMID 38195004)
- [the compound Chloride results in increased abundance of the compound] which results in increased palmitoylation of DDOST protein (PMID 38195004)
- [the compound Chloride results in increased abundance of the compound] which results in increased expression of DDX5 mRNA (PMID 35301059)
- [the compound Chloride results in increased abundance of the compound] which results in increased expression of DECR1 mRNA (PMID 35301059)
- [the compound Chloride results in increased abundance of the compound] which results in increased expression of DEDD2 mRNA (PMID 31738976)
- [the compound Chloride results in increased abundance of the compound] which results in decreased expression of DEF6 mRNA (PMID 35301059)
- [the compound Chloride results in increased abundance of the compound] which results in decreased expression of DEFB104A mRNA (PMID 35301059)
- [the compound Chloride results in increased abundance of the compound] which results in decreased expression of DEFB106A mRNA (PMID 35301059)
- [the compound Chloride results in increased abundance of the compound] which results in decreased expression of DEFB107A mRNA (PMID 35301059)
- [the compound Chloride results in increased abundance of the compound] which results in decreased expression of DEFB107B mRNA (PMID 35301059)
- [the compound Chloride results in increased abundance of the compound] which results in decreased expression of DEFB109B mRNA (PMID 35301059)
- [the compound Chloride results in increased abundance of the compound] which results in decreased expression of DEFB113 mRNA (PMID 35301059)
- [the compound Chloride results in increased abundance of the compound] which results in decreased expression of DEFB118 mRNA (PMID 35301059)
- [the compound Chloride results in increased abundance of the compound] which results in decreased expression of DEFB124 mRNA (PMID 35301059)
- [the compound Chloride results in increased abundance of the compound] which results in decreased expression of DEFB134 mRNA (PMID 35301059)
- [the compound Chloride results in increased abundance of the compound] which results in decreased expression of DEFB136 mRNA (PMID 35301059)
- [the compound Chloride results in increased abundance of the compound] which results in decreased expression of DEFB4A mRNA (PMID 35301059)
- [the compound Chloride results in increased abundance of the compound] which results in decreased expression of DEFB4B mRNA (PMID 35301059)
- [the compound Chloride results in increased abundance of the compound] which results in decreased expression of DENND2B mRNA (PMID 35301059)
- [the compound Chloride results in increased abundance of the compound] which results in increased expression of DENND5A mRNA (PMID 35301059)
- [the compound Chloride results in increased abundance of the compound] which results in decreased expression of DEPDC5 mRNA (PMID 35301059)
- 2-bromopalmitate inhibits the reaction [[the compound Chloride results in increased abundance of the compound] which results in increased palmitoylation of DERL2 protein] (PMID 38195004)
- [the compound Chloride results in increased abundance of the compound] which results in increased palmitoylation of DERL2 protein (PMID 38195004)
- [the compound Chloride results in increased abundance of the compound] which results in increased expression of DEUP1 mRNA (PMID 35301059)
- [the compound Chloride results in increased abundance of the compound] which results in decreased expression of DFFA mRNA (PMID 35301059)
- [the compound Chloride results in increased abundance of the compound] which results in increased expression of DGAT1 mRNA (PMID 35301059)
- [the compound Chloride results in increased abundance of the compound] which results in decreased expression of DGKD mRNA (PMID 35301059)

Compound: Cadmium (MeSH D002104)
